Pathway figure: Main process of DSB formation and repair
Paper: Mechanism and potential therapeutic strategies of genetic abnormalities involved in deoxyribonucleic acid double-strand breaks leading to the development of human non-obstructive azoospermia. Xiaomei Wang, et al. Reprod Biol Endocrinol. 2026;24(NA). PMC12903559, F1
Possible Homo sapiens genes, matched automatically to the figure's text: MRE11, RAD50, BRCA2, BRCA1, RAD51, XRCC2, MEIOB, MND1, SPATA22, MSH5, MSH4, MCM9, MLH3, RNF212, SPO11, PRDM9, HORMAD1, MEI1, IHO1, PARP1, DMC1, EXO1, DNA2, RAD52, ERCC1, BLM, TDP1, PNKP, XRCC4, LIG4

Caption: Main process of DSB formation and repair. The DSB repair pathway includes HR (A), SSA (B), and NHEJ repair, in which NHEJ includes alt-NHEJ (C) and c-NHEJ (D) repair. The genes involved in each step are shown in the box. Mutant genes found in patients with NOA are marked in blue, and mutant genes that are not currently evidenced are marked in red
